Urocortin-2 Drug Metabolism (SMP0129130)

Organism: Homo sapiens
Category: Metabolite Pathway / Metabolic

Compounds and other labels in the diagram:
Amino acids; Protein